Pathway: L-histidine biosynthesis
Organism: Bacillus subtilis (strain 168)

Class: Amino-acid biosynthesis

Sub-pathway: L-histidine from 5-phospho-alpha-D-ribose 1-diphosphate
Step 1 of 9: ATP phosphoribosyltransferase, gene hisG (BSU34920), UniProt O34520, EC 2.4.2.17
  1-(5-phospho-beta-D-ribosyl)-ATP + diphosphate = 5-phospho-alpha-D-ribose 1-diphosphate + ATP [RHEA:18473]
  Location: Cytoplasm
Step 1 of 9: ATP phosphoribosyltransferase regulatory subunit, gene hisZ (BSU34930), UniProt O34459
  Location: Cytoplasm
  Function: Required for the first step of histidine biosynthesis. May allow the feedback regulation of ATP phosphoribosyltransferase activity by histidine (By similarity).
Step 2 of 9: Histidine biosynthesis bifunctional protein HisIE, gene hisI (BSU34860), UniProt O34912, EC 3.5.4.19, 3.6.1.31
  1-(5-phospho-beta-D-ribosyl)-ATP + H2O = 1-(5-phospho-beta-D-ribosyl)-5'-AMP + diphosphate + H(+) [RHEA:22828]
  1-(5-phospho-beta-D-ribosyl)-5'-AMP + H2O = 1-(5-phospho-beta-D-ribosyl)-5-[(5-phospho-beta-D-ribosylamino)methylideneamino]imidazole-4-carboxamide [RHEA:20049]
  Location: Cytoplasm
Step 3 of 9: Histidine biosynthesis bifunctional protein HisIE, gene hisI (BSU34860), UniProt O34912, EC 3.5.4.19, 3.6.1.31
  1-(5-phospho-beta-D-ribosyl)-ATP + H2O = 1-(5-phospho-beta-D-ribosyl)-5'-AMP + diphosphate + H(+) [RHEA:22828]
  1-(5-phospho-beta-D-ribosyl)-5'-AMP + H2O = 1-(5-phospho-beta-D-ribosyl)-5-[(5-phospho-beta-D-ribosylamino)methylideneamino]imidazole-4-carboxamide [RHEA:20049]
  Location: Cytoplasm
Step 4 of 9: 1-(5-phosphoribosyl)-5-[(5-phosphoribosylamino)methylideneamino] imidazole-4-carboxamide isomerase, gene hisA (BSU34880), UniProt O35006, EC 5.3.1.16
  1-(5-phospho-beta-D-ribosyl)-5-[(5-phospho-beta-D-ribosylamino)methylideneamino]imidazole-4-carboxamide = 5-[(5-phospho-1-deoxy-D-ribulos-1-ylimino)methylamino]-1-(5-phospho-beta-D-ribosyl)imidazole-4-carboxamide [RHEA:15469]
  Location: Cytoplasm
Step 5 of 9: Imidazole glycerol phosphate synthase subunit HisF, gene hisF (BSU34870), UniProt O34727, EC 4.3.2.10
  5-[(5-phospho-1-deoxy-D-ribulos-1-ylimino)methylamino]-1-(5-phospho-beta-D-ribosyl)imidazole-4-carboxamide + L-glutamine = D-erythro-1-(imidazol-4-yl)glycerol 3-phosphate + 5-amino-1-(5-phospho-beta-D-ribosyl)imidazole-4-carboxamide + L-glutamate + H(+) [RHEA:24793]
  Location: Cytoplasm
  Function: IGPS catalyzes the conversion of PRFAR and glutamine to IGP, AICAR and glutamate. The HisF subunit catalyzes the cyclization activity that produces IGP and AICAR from PRFAR using the ammonia provided by the HisH subunit (By similarity).
Step 5 of 9: Imidazole glycerol phosphate synthase subunit HisH, gene hisH (BSU34890), UniProt O34565, EC 4.3.2.10, 3.5.1.2
  5-[(5-phospho-1-deoxy-D-ribulos-1-ylimino)methylamino]-1-(5-phospho-beta-D-ribosyl)imidazole-4-carboxamide + L-glutamine = D-erythro-1-(imidazol-4-yl)glycerol 3-phosphate + 5-amino-1-(5-phospho-beta-D-ribosyl)imidazole-4-carboxamide + L-glutamate + H(+) [RHEA:24793]
  L-glutamine + H2O = L-glutamate + NH4(+) [RHEA:15889]
  Location: Cytoplasm
  Function: IGPS catalyzes the conversion of PRFAR and glutamine to IGP, AICAR and glutamate. The HisH subunit catalyzes the hydrolysis of glutamine to glutamate and ammonia as part of the synthesis of IGP and AICAR. The resulting ammonia molecule is channeled to the active site of HisF (By similarity).
Step 6 of 9: Imidazoleglycerol-phosphate dehydratase, gene hisB (BSU34900), UniProt O34683, EC 4.2.1.19
  D-erythro-1-(imidazol-4-yl)glycerol 3-phosphate = 3-(imidazol-4-yl)-2-oxopropyl phosphate + H2O [RHEA:11040]
  Location: Cytoplasm
  Evidence for the pathway: by sequence model
Step 7 of 9: Histidinol-phosphate aminotransferase, gene hisC (BSU22620), UniProt P17731, EC 2.6.1.9
  L-histidinol phosphate + 2-oxoglutarate = 3-(imidazol-4-yl)-2-oxopropyl phosphate + L-glutamate [RHEA:23744]
  Cofactors: pyridoxal 5'-phosphate
Step 8 of 9: Histidinol-phosphatase, gene hisK (BSU29620), UniProt O34411, EC 3.1.3.15
  L-histidinol phosphate + H2O = L-histidinol + phosphate [RHEA:14465]
Step 9 of 9: Histidinol dehydrogenase, gene hisD (BSU34910), UniProt O34651, EC 1.1.1.23
  L-histidinol + 2 NAD(+) + H2O = L-histidine + 2 NADH + 3 H(+) [RHEA:20641]
  Cofactors: Zn(2+)
